Pathway figure: Regulation of endothelial nitric oxide synthase (eNOS) by ROCKs
Paper: Physiological role of ROCKs in the cardiovascular system. Kensuke Noma, et al. Am J Physiol Cell Physiol. ;290(3):C661-C668. PMC2692274, Fig. 2

Caption: Regulation of endothelial nitric oxide synthase (eNOS) by ROCKs. Statins decrease the synthesis of isoprenoids, resulting in the indirect inhibition of the RhoA/ROCK pathway. The indirect inhibition of the RhoA/ROCK pathway by statins as well as the direct inhibition of ROCKs by ROCK inhibitors leads to increased eNOS expression and eNOS activity by stabilization of eNOS mRNA or phosphorylation of eNOS, respectively. AII, angiotensin II; ET-1, endothelin 1; GEF, guanine nucleotide exchange factor; GAP, GTPase activating protein; HMG-CoA, 3-hydroxy-3-methylglutaryl-CoA; HSP, heat shock protein; ox-LDL, oxidized LDL; PI3K, phosphatidylinositol 3-kinase; ROS, reactive oxygen species; PP, pyrophosphate; GG, isoprenoid geranylgeranyl.
